juvenile hormone-III synthase
KEGG ortholog K10718
Symbol: JHAMT
EC: 2.1.1.325

Reactions catalysed:
  Farnesoic acid + S-Adenosyl-L-methionine <=> Methyl farnesoate + S-Adenosyl-L-homocysteine (R08147)
  Juvenile hormone III acid + S-Adenosyl-L-methionine <=> Juvenile hormone III + S-Adenosyl-L-homocysteine (R08151)

Pathways:
  Insect hormone biosynthesis (map00981)
  Metabolic pathways (map01100)

Modules:
  Juvenile hormone biosynthesis, insects, farnesyl-PP => juvenile hormone III (M01047)

Functional classification:
  Enzymes > 2. Transferases > 2.1  Transferring one-carbon groups > 2.1.1  Methyltransferases > 2.1.1.325  juvenile hormone-III synthase

Genes in model organisms:
  Drosophila melanogaster (fruit fly): jhamt

Cross-references:
  GO: 0035049

References:
  Shinoda T and Itoyama K. Juvenile hormone acid methyltransferase: a key regulatory enzyme for insect metamorphosis. Proc Natl Acad Sci U S A 100:11986-91 (2003) doi:10.1073/pnas.2134232100
